The KdpD/KdpE Two-Component System: Integrating K+ Homeostasis and Virulence
The KdpD/KdpE Two-Component System: Integrating K+ Homeostasis and Virulence. Zoë N. Freeman, et al. PLoS Pathog. 2013 Mar;9(3):e1003201. PMC3610689, F1

(A) The conventional model is that KdpD/KdpE stimulates transcription of the Kdp-ATPase in response to cytoplasmic ionic and ATP concentrations and possibly also turgor pressure . (B) In S. aureus KdpD is affected directly or indirectly by QS systems, and KdpE regulates many downstream genes including virulence factors by directly binding to their promoters , . (C) In EHEC, KdpE can also be activated by the QseC histidine kinase, which senses host adrenergic signals as well as bacterial quorum sensing (QS) signals . In vitro its regulatory targets include the ler gene, which controls the “locus of enterocyte effacement" (LEE) genes. Under gluconeogenic conditions, KdpE interacts with Cra to optimally regulate ler; both proteins bind to the promoter, perhaps through bending of the DNA . The downstream regulatory cascade is integral to lesion formation in the host gut , . (D) Recently identified accessory components in nonpathogenic E. coli link the pathway to additional input stimuli or modulate KdpD activity , , .
